MNXR107238: Hydroxylation of 2-Oxoadipate

Reaction: NADH (MNXM10) + H(+) (MNXM1) + 2-oxoadipate (MNXM263) = 2-hydroxyadipate (MNXM3812) + NAD(+) (MNXM8)
Mass and charge balanced.
Compounds:
- NADH (MNXM10; chebi:57945), C21H27N7O14P2, charge -2, SMILES NC(=O)C1=CN([C@@H]2O[C@H](COP(=O)([O-])OP(=O)([O-])OC[C@H]3O[C@@H](N4C=NC5=C4N=CN=C5N)[C@H](O)[C@@H]3O)[C@@H](O)[C@H]2O)C=CC1
- H(+) (MNXM1; mnx:PROTON), H, charge 1, SMILES [H+]
- 2-oxoadipate (MNXM263; chebi:57499), C6H6O5, charge -2, SMILES O=C([O-])CCCC(=O)C(=O)[O-]
- 2-hydroxyadipate (MNXM3812; chebi:57987), C6H8O5, charge -2, SMILES O=C([O-])CCCC(O)C(=O)[O-]
- NAD(+) (MNXM8; chebi:57540), C21H26N7O14P2, charge -1, SMILES NC(=O)C1=CC=C[N+]([C@@H]2O[C@H](COP(=O)([O-])OP(=O)([O-])OC[C@H]3O[C@@H](N4C=NC5=C4N=CN=C5N)[C@H](O)[C@@H]3O)[C@@H](O)[C@H]2O)=C1
EC numbers: 1.1.1.172 (2-oxoadipate reductase); 1.1.1.27 (L-lactate dehydrogenase)

The same reaction in each source database:
- BiGG ADPOHc (Hydroxylation of 2-Oxoadipate): Nicotinamide adenine dinucleotide + 2-Hydroxyadipic Acid = H+ + Nicotinamide adenine dinucleotide - reduced + 2 Oxoadipate C6H6O5
- KEGG R01932 (2-hydroxyadipate:NAD+ 2-oxidoreductase): 2-Oxoadipate + NADH + H+ <=> 2-Hydroxyadipate + NAD+
- MetaCyc 2-OXOADIPATE-REDUCTASE-RXN: NAD+ + 2-hydroxyadipate = H+ + NADH + 2-oxoadipate
- Rhea 14793: 2-hydroxyadipate + NAD(+) = 2-oxoadipate + NADH + H(+)
- SABIO-RK 1986: NADH + H+ + 2-Oxoadipate = NAD+ + 2-Hydroxyadipate
- ModelSEED rxn01417 (2-hydroxyadipate:NAD+ 2-oxidoreductase; 2-ketoadipate reductase; 2-oxoadipate reductase; R01932; alpha-ketoadipate reductase): NADH + H+ + 2-Oxoadipate = NAD + 2-Hydroxyadipate
- VMH ADPOHc: h + Nicotinamide adenine dinucleotide - reduced + 2-oxoadipate(2-) => Nicotinamide adenine dinucleotide + 2-Hydroxyadipic Acid
